Compound: H+ (part 6 of 9)
KEGG compound C00080

Reactions
* 7-Methylxanthine + NADPH + H+ + Oxygen <=> Xanthine + NADP+ + Formaldehyde + H2O (R07966, EC 1.14.13.128)
* 3-Methylxanthine + NADH + H+ + Oxygen <=> Xanthine + NAD+ + Formaldehyde + H2O (R07967, EC 1.14.13.179)
* 3-Methylxanthine + NADPH + H+ + Oxygen <=> Xanthine + NADP+ + Formaldehyde + H2O (R07968, EC 1.14.13.179)
* 1-Methylxanthine + NADH + H+ + Oxygen <=> Xanthine + NAD+ + Formaldehyde + H2O (R07969, EC 1.14.13.178)
* 1-Methylxanthine + NADPH + H+ + Oxygen <=> Xanthine + NADP+ + Formaldehyde + H2O (R07970, EC 1.14.13.178)
* Caffeine + NADH + H+ + Oxygen <=> Theophylline + NAD+ + Formaldehyde + H2O (R07971, EC 1.13.12.-)
* Caffeine + NADPH + H+ + Oxygen <=> Theophylline + NADP+ + Formaldehyde + H2O (R07972, EC 1.13.12.-)
* Theophylline + NADH + H+ + Oxygen <=> 3-Methylxanthine + NAD+ + Formaldehyde + H2O (R07973, EC 1.14.13.178)
* Theophylline + NADPH + H+ + Oxygen <=> 3-Methylxanthine + NADP+ + Formaldehyde + H2O (R07974, EC 1.14.13.178)
* Theophylline + NADH + H+ + Oxygen <=> 1-Methylxanthine + NAD+ + Formaldehyde + H2O (R07975, EC 1.14.13.179)
* Theophylline + NADPH + H+ + Oxygen <=> 1-Methylxanthine + NADP+ + Formaldehyde + H2O (R07976, EC 1.14.13.179)
* 2-Formylglutarate + NADH + H+ <=> (S)-2-(Hydroxymethyl)glutarate + NAD+ (R07985, EC 1.1.1.291)
* 5-Deoxyleucopelargonidin + NADP+ <=> Garbanzol + NADPH + H+ (R07998, EC 1.1.1.219)
* Fisetinidol-4beta-ol + NADP+ <=> Fustin + NADPH + H+ (R07999, EC 1.1.1.219)
* Trinitrotoluene + 2 NADPH + 2 H+ <=> 4-Hydroxylamino-2,6-dinitrotoluene + 2 NADP+ + H2O (R08014, EC 1.-.-.-)
* 4-Hydroxylamino-2,6-dinitrotoluene + 2 NADPH + 2 H+ <=> 2,4-Dihydroxylamino-6-nitrotoluene + 2 NADP+ + H2O (R08015, EC 1.7.1.-)
* 2,4-Dihydroxylamino-6-nitrotoluene + NADPH + H+ <=> 4-Amino-2-hydroxylamino-6-nitrotoluene + NADP+ + H2O (R08016, EC 1.7.1.-)
* Trinitrotoluene + 2 NADH + 2 H+ <=> 4-Hydroxylamino-2,6-dinitrotoluene + 2 NAD+ + H2O (R08017, EC 1.-.-.-)
* 4-Hydroxylamino-2,6-dinitrotoluene + NADH + H+ <=> 4-Amino-2,6-dinitrotoluene + NAD+ + H2O (R08018, EC 1.7.1.-)
* 4-Hydroxylamino-2,6-dinitrotoluene + NADPH + H+ <=> 4-Amino-2,6-dinitrotoluene + NADP+ + H2O (R08019, EC 1.7.1.-)
* Trinitrotoluene + 2 NADH + 2 H+ <=> 2-Hydroxylamino-4,6-dinitrotoluene + 2 NAD+ + H2O (R08042, EC 1.-.-.-)
* 2-Hydroxylamino-4,6-dinitrotoluene + NADH + H+ <=> 2-Amino-4,6-dinitrotoluene + NAD+ + H2O (R08043, EC 1.7.1.-)
* 2-Amino-4,6-dinitrotoluene + 3 NADH + 3 H+ <=> 2,6-Diamino-4-nitrotoluene + 3 NAD+ + 2 H2O (R08044, EC 1.7.1.-)
* 2-Amino-4,6-dinitrotoluene + 3 NADH + 3 H+ <=> 2,4-Diamino-6-nitrotoluene + 3 NAD+ + 2 H2O (R08045, EC 1.7.1.-)
* 4-Amino-2,6-dinitrotoluene + 3 NADH + 3 H+ <=> 2,4-Diamino-6-nitrotoluene + 3 NAD+ + 2 H2O (R08046, EC 1.7.1.-)
* 4-Amino-2,6-dinitrotoluene + 2 NADH + 2 H+ <=> 4-Amino-2-hydroxylamino-6-nitrotoluene + 2 NAD+ + H2O (R08047, EC 1.7.1.-)
* Nerol + NADP+ <=> cis-Citral + NADPH + H+ (R08083, EC 1.1.1.183)
* beta-Citronellol + NADP+ <=> (R)-(+)-Citronellal + NADPH + H+ (R08084, EC 1.1.1.183)
* (-)-Citronellol + NADP+ <=> (S)-(-)-Citronellal + NADPH + H+ (R08085, EC 1.1.1.183)
* Geranial + NAD+ + H2O <=> Geranic acid + NADH + H+ (R08086, EC 1.2.1.86)
* (R)-(+)-Citronellal + NAD+ + H2O <=> Citronellate + NADH + H+ (R08087, EC 1.2.1.-)
* 3-Hydroxy-5-methylhex-4-enoyl-CoA + NAD+ <=> 5-Methyl-3-oxo-4-hexenoyl-CoA + NADH + H+ (R08094, EC 1.1.1.35)
* (S)-(-)-Citronellal + NAD+ + H2O <=> Citronellate + NADH + H+ (R08096, EC 1.2.1.-)
* 2-Fluorobenzoate + NADH + H+ + Oxygen <=> 2-Fluorocyclohexadiene-cis,cis-1,2-diol-1-carboxylate + NAD+ (R08100, EC 1.14.12.10)
* 2-Fluorobenzoate + NADH + H+ + Oxygen <=> 6-Fluorocyclohexadiene-cis,cis-1,2-diol-1-carboxylate + NAD+ (R08101, EC 1.14.12.10)
* Fluorobenzene + NADH + Oxygen + H+ <=> 4-Fluorocyclohexadiene-cis,cis-1,2-diol + NAD+ (R08103, EC 1.14.12.-)
* Fluorobenzene + NADH + H+ + Oxygen <=> 1-Fluorocyclohexadiene-cis,cis-1,2-diol + NAD+ (R08104, EC 1.14.12.-)
* 4-Fluorocyclohexadiene-cis,cis-1,2-diol + NAD+ <=> 4-Fluorocatechol + NADH + H+ (R08105, EC 1.3.1.-)
* 3-Fluorobenzoate + NADH + Oxygen + H+ <=> 3-Fluorocyclohexadiene-cis,cis-1,2-diol-1-carboxylate + NAD+ (R08108, EC 1.14.12.10)
* 3-Fluorobenzoate + NADH + H+ + Oxygen <=> 5-Fluorocyclohexadiene-cis,cis-1,2-diol-1-carboxylate + NAD+ (R08109, EC 1.14.12.10)
* 4-Fluorobenzoate + NADH + H+ + Oxygen <=> 4-Fluorocyclohexadiene-cis,cis-1,2-diol-1-carboxylate + NAD+ (R08110, EC 1.14.12.10)
* 3-Fluorocyclohexadiene-cis,cis-1,2-diol-1-carboxylate + NAD+ <=> 3-Fluorocatechol + NADH + CO2 + H+ (R08111, EC 1.3.1.25)
* 5-Fluorocyclohexadiene-cis,cis-1,2-diol-1-carboxylate + NAD+ <=> 4-Fluorocatechol + NADH + CO2 + H+ (R08112, EC 1.3.1.25)
* 4-Fluorocyclohexadiene-cis,cis-1,2-diol-1-carboxylate + NAD+ <=> 4-Fluorocatechol + NADH + CO2 + H+ (R08113, EC 1.3.1.25)
* 2,22-Dideoxyecdysone + Oxygen + 2 Reduced adrenal ferredoxin + 2 H+ <=> 2-Deoxyecdysone + 2 Oxidized adrenal ferredoxin + H2O (R08134, EC 1.14.15.44, 1.14.-.-)
* 2,22-Dideoxy-3-dehydroecdysone + Oxygen + 2 Reduced adrenal ferredoxin + 2 H+ <=> 3-Dehydro-2-deoxyecdysone + 2 Oxidized adrenal ferredoxin + H2O (R08138, EC 1.14.15.44, 1.14.-.-)
* 3-Dehydroecdysone + NADH + H+ <=> 3-Epiecdysone + NAD+ (R08140, EC 1.1.1.-)
* 3-Dehydroecdysone + NADH + H+ <=> Ecdysone + NAD+ (R08141, EC 1.1.1.-)
* 2-trans,6-trans-Farnesal + NAD+ + H2O <=> Farnesoic acid + NADH + H+ (R08146, EC 1.2.1.3)
* Hexadecanoyl-[acp] + 2 Reduced ferredoxin + Oxygen + 2 H+ <=> Hexadecenoyl-[acyl-carrier protein] + 2 Oxidized ferredoxin + 2 H2O (R08161, EC 1.14.19.2)
* Indole-3-acetaldehyde oxime + L-Cysteine + NADPH + Oxygen + H+ <=> S-(Indolylmethylthiohydroximoyl)-L-cysteine + NADP+ + 2 H2O (R08168, EC 1.14.14.45)
* 1,5-Anhydro-D-mannitol + NADP+ <=> 1,5-Anhydro-D-fructose + NADPH + H+ (R08194, EC 1.1.1.292)
* 2-Hydroxyglutarate + NAD+ <=> 2-Oxoglutarate + NADH + H+ (R08198, EC 1.1.1.95)
* Chlorophyllide + Oxygen + NADPH + H+ <=> 7(1)-Hydroxychlorophyllide a + H2O + NADP+ (R08203, EC 1.14.13.122)
* 7(1)-Hydroxychlorophyllide a + Oxygen + NADPH + H+ <=> Chlorophyllide b + 2 H2O + NADP+ (R08204, EC 1.14.13.122)
* Androstenedione + NADPH + H+ + Oxygen <=> Testololactone + NADP+ + H2O (R08205, EC 1.14.13.54)
* 17alpha-Hydroxyprogesterone + NADPH + H+ + Oxygen <=> Androstenedione + Acetate + NADP+ + H2O (R08206, EC 1.14.13.54)
* Tetrahydrobiopterin + 2 NADP+ <=> 6-Pyruvoyltetrahydropterin + 2 NADPH + 2 H+ (R08208, EC 1.1.1.153)
* Dimethylallyl diphosphate + 2 Oxidized ferredoxin + H2O <=> 1-Hydroxy-2-methyl-2-butenyl 4-diphosphate + 2 Reduced ferredoxin + 2 H+ (R08210, EC 1.17.7.4)
* (-)-threo-Iso(homo)2-citrate + NAD+ <=> 2-Oxopimelate + CO2 + NADH + H+ (R08214, EC 1.1.1.-)
* (-)-threo-Iso(homo)3-citrate + NAD+ <=> 2-Oxosuberate + CO2 + NADH + H+ (R08215, EC 1.1.1.-)
* 5-FU + NADPH + H+ <=> 5,6-Dihydro-5-fluorouracil + NADP+ (R08226, EC 1.3.1.2)
* 6-Thioinosine-5'-monophosphate + NAD+ + H2O <=> 6-Thioxanthine 5'-monophosphate + NADH + H+ (R08240, EC 1.1.1.205)
* Tamoxifen + Oxygen + NADPH + H+ <=> Tamoxifen N-oxide + NADP+ + H2O (R08266, EC 1.14.13.8)
* Tamoxifen + NADPH + Oxygen + H+ <=> Hydroxytamoxifen + NADP+ + H2O (R08267, EC 1.14.14.1, 1.14.14.-)
* N-Desmethyltamoxifen + NADPH + Oxygen + H+ <=> Endoxifen + NADP+ + H2O (R08270, EC 1.14.14.1)
* Tamoxifen + NADPH + Oxygen + H+ <=> alpha-Hydroxytamoxifen + NADP+ + H2O (R08271, EC 1.14.14.-)
* N-Desmethyltamoxifen + NADPH + H+ + Oxygen <=> alpha-Hydroxy-N-desmethyltamoxifen + H2O + NADP+ (R08274, EC 1.14.14.-)
* Cyclophosphamide + NADPH + H+ + Oxygen <=> 4-Hydroxycyclophosphamide + NADP+ + H2O (R08275, EC 1.14.14.-)
* Aldophosphamide + NADH + H+ <=> Alcophosphamide + NAD+ (R08281, EC 1.1.1.1)
* Aldophosphamide + NAD+ + H2O <=> Carboxyphosphamide + NADH + H+ (R08282, EC 1.2.1.5)
* Aldophosphamide + NADP+ + H2O <=> Carboxyphosphamide + NADPH + H+ (R08283, EC 1.2.1.5)
* Ifosfamide + NADPH + H+ + Oxygen <=> 4-Hydroxyifosfamide + NADP+ + H2O (R08285, EC 1.14.14.-)
* Lidocaine + NADPH + Oxygen + H+ <=> 3-Hydroxylidocaine + NADP+ + H2O (R08294, EC 1.14.14.1, 1.14.14.-)
* Felbamate + NADPH + H+ + Oxygen <=> p-Hydroxyfelbamate + NADP+ + H2O (R08303, EC 1.14.14.-)
* Felbamate + NADPH + H+ + Oxygen <=> 2-Hydroxyfelbamate + NADP+ + H2O (R08304, EC 1.14.14.-)
* 2-Phenyl-1,3-propanediol monocarbamate + NAD+ <=> 3-Carbamoyl-2-phenylpropionaldehyde + NADH + H+ (R08306, EC 1.1.1.1)
* 3-Carbamoyl-2-phenylpropionaldehyde + NAD+ + H2O <=> 3-Carbamoyl-2-phenylpropionic acid + NADH + H+ (R08307, EC 1.2.1.5)
* 4-Hydroxy-5-phenyltetrahydro-1,3-oxazin-2-one + NAD+ <=> 5-Phenyl-1,3-oxazinane-2,4-dione + NADH + H+ (R08310, EC 1.1.1.1)
* Carbamazepine + NADPH + H+ + Oxygen <=> Carbamazepine-10,11-epoxide + NADP+ + H2O (R08312, EC 1.14.14.1, 1.14.14.-)
* Carbamazepine + NADPH + H+ + Oxygen <=> 3-Hydroxycarbamazepine + NADP+ + H2O (R08313, EC 1.14.14.-)
* Valproic acid + NADPH + H+ + Oxygen <=> 4-Hydroxyvalproic acid + NADP+ + H2O (R08325, EC 1.14.14.-)
* Valproic acid + NADPH + H+ + Oxygen <=> 5-Hydroxyvalproic acid + NADP+ + H2O (R08326, EC 1.14.14.-)
* Valproic acid + NADPH + H+ + Oxygen <=> 3-Hydroxyvalproic acid + NADP+ + H2O (R08327, EC 1.14.14.-)
* Bis(glutathionyl)spermine + NADP+ <=> Bis(glutathionyl)spermine disulfide + NADPH + H+ (R08356, EC 1.8.1.12)
* Homotrypanothione + NADP+ <=> Homotrypanothione disulfide + NADPH + H+ (R08357, EC 1.8.1.12)
* Retinol + NADP+ <=> Retinal + NADPH + H+ (R08379, EC 1.1.1.300, 1.1.1.-)
* 11-cis-Retinol + NADP+ <=> 11-cis-Retinal + NADPH + H+ (R08380, EC 1.1.1.-)
* 9-cis-Retinol + NAD+ <=> 9-cis-Retinal + NADH + H+ (R08382, EC 1.1.1.315)
* 9-cis-Retinol + NADP+ <=> 9-cis-Retinal + NADPH + H+ (R08383, EC 1.1.1.-)
* 9-cis-Retinal + NAD+ + H2O <=> 9-cis-Retinoic acid + NADH + H+ (R08385, EC 1.2.1.36)
* Retinoate + NADPH + H+ + Oxygen <=> all-trans-5,6-Epoxyretinoic acid + NADP+ + H2O (R08391, EC 1.14.14.1, 1.14.14.-)
* 1-Methylnicotinamide + Oxygen + H2O <=> N1-Methyl-2-pyridone-5-carboxamide + Hydrogen peroxide + H+ (R08408, EC 1.2.3.1)
* Plastoquinol-9 + 2 Oxidized plastocyanin + 2 H+ <=> Plastoquinone-9 + 2 Reduced plastocyanin + 4 H+ (R08409, EC 7.1.1.6)
* 4-(1-Methyl-2-pyrrolidinyl)-3-oxobutanoate + 1-Methylpyrrolinium <=> Cuscohygrine + CO2 + H+ (R08427)
* Acetyl-CoA + Co(I) corrinoid protein + H+ <=> CO + Methyl-Co(III) corrinoid protein + CoA (R08433, EC 2.3.1.169)
* (S)-Autumnaline + NADPH + Oxygen + H+ <=> Isoandrocymbine + NADP+ + 2 H2O (R08448, EC 1.14.21.-)
* Cinchoninone + NADPH + H+ <=> Cinchonine + NADP+ (R08492)
* Quinidinone + NADPH + H+ <=> Quinidine + NADP+ (R08494)
* (6E)-8-Hydroxygeraniol + 2 NADP+ <=> (6E)-8-Oxogeranial + 2 NADPH + 2 H+ (R08499, EC 1.1.1.324)
* Cholesterol + Oxygen + 2 H+ + 2 Reduced adrenal ferredoxin <=> Cholest-5-ene-3beta,26-diol + H2O + 2 Oxidized adrenal ferredoxin (R08505, EC 1.14.15.15)
* gamma-Coniceine + NADPH + H+ <=> Coniine + NADP+ (R08510, EC 1.5.1.-)
* L-Glucitol + NAD+ <=> L-Fructose + NADH + H+ (R08536, EC 1.1.1.15)
* D-Galactose + NAD+ <=> D-Galactono-1,5-lactone + NADH + H+ (R08544, EC 1.1.1.121, 1.1.1.359)
* 2-Oxoglutarate + CoA + NAD+ <=> Succinyl-CoA + CO2 + NADH + H+ (R08549, EC 1.2.1.105)
* [Protein]-N6-[(R)-dihydrolipoyl]-L-lysine + NAD+ <=> Protein N6-(lipoyl)lysine + NADH + H+ (R08550, EC 1.8.1.4)
* [Oxidized NADPH---hemoprotein reductase] + NADPH + H+ <=> [Reduced NADPH---hemoprotein reductase] + NADP+ (R08551, EC 1.6.2.4)
* Choline + NAD+ <=> Betaine aldehyde + NADH + H+ (R08557, EC 1.1.1.1)
* Choline + NADP+ <=> Betaine aldehyde + NADPH + H+ (R08558, EC 1.1.1.1)
* Cinchoninone + NADPH + H+ <=> Cinchonidine + NADP+ (R08561)
* Quinidinone + NADPH + H+ <=> Quinine + NADP+ (R08562)
* Cinchonidinone + NADPH + H+ <=> Cinchonidine + NADP+ (R08563)
* 4-Methyl-2-oxopentanoate + CoA + 2 Oxidized ferredoxin <=> 3-Methylbutanoyl-CoA + CO2 + 2 Reduced ferredoxin + H+ (R08566, EC 1.2.7.7)
* (S)-3-Methyl-2-oxopentanoic acid + CoA + 2 Oxidized ferredoxin <=> (S)-2-Methylbutanoyl-CoA + CO2 + 2 Reduced ferredoxin + H+ (R08567, EC 1.2.7.7)
* 2-Amino-3,7-dideoxy-D-threo-hept-6-ulosonic acid + H2O + NAD+ <=> 3-Dehydroquinate + Ammonia + NADH + H+ (R08569, EC 1.4.1.24)
* D-Glyceraldehyde + H2O + Oxidized ferredoxin <=> D-Glycerate + H+ + Reduced ferredoxin (R08571, EC 1.2.7.5)
* D-Threitol + NADP+ <=> D-Erythrulose + NADPH + H+ (R08573, EC 1.1.1.162)
* Chlorophyll a + 2 H+ <=> Pheophytin a + Magnesium cation (R08584, EC 4.99.1.10)
* 3-Sulfopyruvate + NADH + H+ <=> 3-Sulfolactate + NAD+ (R08590)
* Indole-3-acetaldehyde oxime + NADPH + Oxygen + H+ <=> Indole-3-acetaldoxime N-oxide + NADP+ + H2O (R08607, EC 1.14.14.45, 1.14.-.-)
* 3-(2'-Methylthio)ethylmalic acid + NAD+ <=> 2-Oxo-5-methylthiopentanoic acid + CO2 + NADH + H+ (R08621, EC 1.1.1.-)
* 3-(3'-Methylthio)propylmalic acid + NAD+ <=> 2-Oxo-6-methylthiohexanoic acid + CO2 + NADH + H+ (R08625, EC 1.1.1.-)
* 3-(4'-Methylthio)butylmalic acid + NAD+ <=> 2-Oxo-7-methylthioheptanoic acid + CO2 + NADH + H+ (R08629, EC 1.1.1.-)
* 3-(5'-Methylthio)pentylmalic acid + NAD+ <=> 2-Oxo-8-methylthiooctanoic acid + CO2 + NADH + H+ (R08636, EC 1.1.1.-)
* 3-(6'-Methylthio)hexylmalic acid + NAD+ <=> 2-Oxo-9-methylthiononanoic acid + CO2 + NADH + H+ (R08642, EC 1.1.1.-)
* 3-(7'-Methylthio)heptylmalic acid + NAD+ <=> 2-Oxo-10-methylthiodecanoic acid + CO2 + NADH + H+ (R08646, EC 1.1.1.-)
* D-Fructose + NADP+ <=> 5-Dehydro-D-fructose + NADPH + H+ (R08651, EC 1.1.1.124)
* (Z)-Phenylacetaldehyde oxime + L-Cysteine + NADPH + Oxygen + H+ <=> S-(Phenylacetothiohydroximoyl)-L-cysteine + NADP+ + 2 H2O (R08653, EC 1.14.-.-)
* L-Homophenylalanine + 2 Oxygen + 2 NADPH + 2 H+ <=> 3-Phenylpropionaldoxim + 2 NADP+ + CO2 + 3 H2O (R08655, EC 1.14.13.-)
* (Z)-4-Hydroxyphenylacetaldehyde oxime + Oxygen + NADPH + L-Cysteine + H+ <=> S-(Hydroxyphenylacetothiohydroximoyl)-L-cysteine + NADP+ + 2 H2O (R08659, EC 1.14.-.-)
* L-Leucine + 2 Oxygen + 2 NADPH + 2 H+ <=> 3-Methylbutyraldehyde oxime + 3 H2O + 2 NADP+ + CO2 (R08664, EC 1.14.13.-)
* Amino acid + 2 Oxygen + 2 NADPH + 2 H+ <=> Aldoxime + 2 NADP+ + 3 H2O + CO2 (R08684, EC 1.14.13.-)
* Aldoxime + NADPH + Oxygen + L-Cysteine + H+ <=> S-Alkyl-thiohydroximate + NADP+ + 2 H2O (R08685, EC 1.14.-.-)
* UDP-4-keto-rhamnose + NADPH + H+ <=> UDP-L-rhamnose + NADP+ (R08705, EC 1.1.1.-)
* CDP-4-dehydro-3,6-dideoxy-D-glucose epimer + NADH + H+ <=> CDP-ascarylose + NAD+ (R08709, EC 1.1.1.-)
* CDP-4-dehydro-3,6-dideoxy-D-glucose epimer + NADPH + H+ <=> CDP-ascarylose + NADP+ (R08710, EC 1.1.1.-)
* CDP-4-dehydro-3,6-dideoxy-D-glucose + NADPH + H+ <=> CDP-abequose + NADP+ (R08711, EC 1.1.1.341, 4.2.1.-)
* (24S)-Cholest-5-ene-3beta,7alpha,24-triol + NAD+ <=> 7alpha,24-Dihydroxy-4-cholesten-3-one + NADH + H+ (R08721, EC 1.1.1.181)
* Cholest-5-ene-3beta,7alpha,25-triol + NAD+ <=> 7alpha,25-Dihydroxy-4-cholesten-3-one + NADH + H+ (R08723, EC 1.1.1.181)
* 7alpha,27-Dihydroxycholesterol + NAD+ <=> 7alpha,26-Dihydroxy-4-cholesten-3-one + NADH + H+ (R08724, EC 1.1.1.181)
* 7alpha,26-Dihydroxy-4-cholesten-3-one + 2 Oxygen + 2 NADPH + 2 H+ <=> 7alpha-Hydroxy-3-oxo-4-cholestenoate + 2 NADP+ + 3 H2O (R08725)
* Cholest-5-ene-3beta,26-diol + 2 Oxygen + 2 NADPH + 2 H+ <=> 3beta-Hydroxy-5-cholestenoate + 2 NADP+ + 3 H2O (R08726)
* 3beta-Hydroxy-5-cholestenoate + Oxygen + NADPH + H+ <=> 3beta,7alpha-Dihydroxy-5-cholestenoate + NADP+ + H2O (R08727, EC 1.14.14.29)
* 3beta,7alpha-Dihydroxy-5-cholestenoate + NAD+ <=> 7alpha-Hydroxy-3-oxo-4-cholestenoate + NADH + H+ (R08728, EC 1.1.1.181)
* Geranylgeranyl diphosphate + NADPH + H+ <=> Dihydrogeranylgeranyl diphosphate + NADP+ (R08754, EC 1.3.1.-)
* Dihydrogeranylgeranyl diphosphate + NADPH + H+ <=> Tetrahydrogeranylgeranyl diphosphate + NADP+ (R08755, EC 1.3.1.-)
* Tetrahydrogeranylgeranyl diphosphate + NADPH + H+ <=> Phytyl diphosphate + NADP+ (R08756, EC 1.3.1.-)
* 3alpha,7alpha-Dihydroxy-5beta-cholestan-26-al + Oxygen + 2 H+ + 2 Reduced adrenal ferredoxin <=> 3alpha,7alpha-Dihydroxy-5beta-cholestanate + H2O + 2 Oxidized adrenal ferredoxin (R08760, EC 1.14.15.15)
* 3alpha,7alpha,12alpha-Trihydroxy-5beta-cholestan-26-al + Oxygen + 2 H+ + 2 Reduced adrenal ferredoxin <=> 3alpha,7alpha,12alpha-Trihydroxy-5beta-cholestanoate + H2O + 2 Oxidized adrenal ferredoxin (R08761, EC 1.14.15.15)
* 6-Hydroxynicotinate + NADH + Oxygen + H+ <=> 2,5-Dihydroxypyridine + NAD+ + CO2 + H2O (R08764, EC 1.14.13.114)
* p-Coumaroyl-CoA + CoA + NAD+ + H2O <=> 4-Hydroxybenzoyl-CoA + Acetyl-CoA + NADH + H+ (R08767)
* 2-Polyprenylphenol + NADPH + H+ + Oxygen <=> 2-Polyprenyl-6-hydroxyphenol + NADP+ + H2O (R08768, EC 1.14.13.240, 1.14.13.-)
* 4-Hydroxy-3-polyprenylbenzoate + 2 Reduced [2Fe-2S] ferredoxin + Oxygen + 2 H+ <=> 3,4-Dihydroxy-5-polyprenylbenzoate + 2 Oxidized [2Fe-2S] ferredoxin + H2O (R08770, EC 1.14.15.45, 1.14.13.-)
* Tetrahydropalmatine + 2 Oxygen + H+ <=> Palmatine + 2 Hydrogen peroxide (R08795, EC 1.3.3.8)
* 3,4-Dihydroxy-L-phenylalanine + NADH + H+ <=> 3,4-Dihydroxyphenylpropanoate + NAD+ + Ammonia (R08846, EC 4.3.1.22)
* (+)-epi-Isozizaene + 2 Reduced [2Fe-2S] ferredoxin + 2 H+ + Oxygen <=> (5S)-Albaflavenol + 2 Oxidized [2Fe-2S] ferredoxin + H2O (R08851, EC 1.14.15.39, 1.14.13.106)
* (5S)-Albaflavenol + 2 Reduced [2Fe-2S] ferredoxin + 2 H+ + Oxygen <=> Albaflavenone + 2 Oxidized [2Fe-2S] ferredoxin + 2 H2O (R08852, EC 1.14.15.39, 1.14.13.106)
* (+)-epi-Isozizaene + 2 Reduced [2Fe-2S] ferredoxin + 2 H+ + Oxygen <=> (5R)-Albaflavenol + 2 Oxidized [2Fe-2S] ferredoxin + H2O (R08853, EC 1.14.15.39, 1.14.13.106)
* (5R)-Albaflavenol + 2 Reduced [2Fe-2S] ferredoxin + 2 H+ + Oxygen <=> Albaflavenone + 2 Oxidized [2Fe-2S] ferredoxin + 2 H2O (R08854, EC 1.14.15.39, 1.14.13.106)
* Phosphonoacetaldehyde + NADPH + H+ <=> 2-Hydroxyethylphosphonate + NADP+ (R08861)
* N-Acetyldemethylphosphinothricin + Methylcobalamin + S-Adenosyl-L-methionine + H+ + e- <=> N-Acetylphosphinothricin + Cob(II)alamin + 5'-Deoxyadenosine + L-Methionine (R08873, EC 2.1.1.326)
* N-Acetyldemethylphosphinothricin tripeptide + Methylcobalamin + S-Adenosyl-L-methionine + H+ + e- <=> N-Acetylbialaphos + Cob(II)alamin + 5'-Deoxyadenosine + L-Methionine (R08875, EC 2.1.1.326)
* 2-Dehydro-L-idonate + NADP+ <=> 2,5-Didehydro-D-gluconate + NADPH + H+ (R08878, EC 1.1.1.274, 1.1.1.346)
* 5-Dehydro-D-gluconate + NADP+ <=> 2,5-Didehydro-D-gluconate + NADPH + H+ (R08879, EC 1.1.1.215)
* L-Idonate + NADP+ <=> 2-Dehydro-L-idonate + NADPH + H+ (R08880, EC 1.1.1.215)
* 2-Deoxy-scyllo-inosamine + NAD+ <=> 3-Amino-2,3-dideoxy-scyllo-inosose + NADH + H+ (R08892, EC 1.1.1.329)
* 2 Flaviolin + 2 Reduced ferredoxin + 2 H+ + Oxygen <=> 3,3'-Biflaviolin + 2 Oxidized ferredoxin + 2 H2O (R08912, EC 1.14.19.69, 1.14.21.7)
* 2 Flaviolin + 2 Reduced ferredoxin + 2 H+ + Oxygen <=> 3,8'-Biflaviolin + 2 Oxidized ferredoxin + 2 H2O (R08913, EC 1.14.19.69, 1.14.21.7)
* 7(1)-Hydroxychlorophyllide a + NAD+ <=> Chlorophyllide b + NADH + H+ (R08914, EC 1.1.1.294)
* 7(1)-Hydroxychlorophyllide a + NADP+ <=> Chlorophyllide b + NADPH + H+ (R08915, EC 1.1.1.294)
* 3beta-Hydroxy-9beta-pimara-7,15-diene-19,6beta-olide + NAD+ <=> Momilactone A + NADH + H+ (R08916, EC 1.1.1.295)
* 3beta-Hydroxy-9beta-pimara-7,15-diene-19,6beta-olide + NADP+ <=> Momilactone A + NADPH + H+ (R08917, EC 1.1.1.295)
* 1,6-Dihydrocarveol + NAD+ <=> Dihydrocarvone + NADH + H+ (R08918, EC 1.1.1.296)
* p-Menth-8-ene-1,2-diol + NAD+ <=> 1-Hydroxy-p-menth-8-en-2-one + NADH + H+ (R08919, EC 1.1.1.297)
* Pheophorbide a + 2 Reduced ferredoxin + 2 H+ + Oxygen <=> Red chlorophyll catabolite + 2 Oxidized ferredoxin (R08921, EC 1.14.15.17)
* ATP + HCO3- + Butanoyl-CoA + H+ <=> ADP + Orthophosphate + (2S)-Ethylmalonyl-CoA (R08924, EC 6.4.1.3)
* (-)-Menthone + NADPH + H+ + Oxygen <=> (4R,7S)-7-Isopropyl-4-methyloxepan-2-one + NADP+ + H2O (R08925, EC 1.14.13.105)
* L-Fucose + NAD+ <=> L-Fucono-1,5-lactone + NADH + H+ (R08926, EC 1.1.1.122)
* dTDP-4-oxo-2,6-dideoxy-D-glucose + Reduced ferredoxin + H+ <=> dTDP-4-oxo-2,3,6-trideoxy-D-glucose + H2O + Oxidized ferredoxin (R08930, EC 4.2.1.164)
* dTDP-L-rhamnose + NADP+ <=> dTDP-4-oxo-6-deoxy-D-glucose + NADPH + H+ (R08935, EC 1.1.1.-)
* Pregnenolone + NADPH + H+ + Oxygen <=> 7alpha-Hydroxypregnenolone + NADP+ + H2O (R08943, EC 1.14.14.29)
* 11beta,17beta-Dihydroxy-4-androsten-3-one + NAD+ <=> 11beta-Hydroxyandrost-4-ene-3,17-dione + NADH + H+ (R08945, EC 1.1.1.62)
* 11-Deoxycorticosterone + NADPH + H+ <=> 5alpha-Dihydrodeoxycorticosterone + NADP+ (R08954, EC 1.3.1.22)
* 5alpha-Dihydrodeoxycorticosterone + NADPH + H+ <=> Allotetrahydrodeoxycorticosterone + NADP+ (R08955, EC 1.1.1.213)
* 5alpha-Pregnane-3,20-dione + NADPH + H+ <=> Allopregnanolone + NADP+ (R08957, EC 1.1.1.213)
* 5alpha-Pregnan-20alpha-ol-3-one + NADP+ <=> 5alpha-Pregnane-3,20-dione + NADPH + H+ (R08958, EC 1.1.1.149)
* 5alpha-Pregnane-3alpha,20alpha-diol + NADP+ <=> Allopregnanolone + NADPH + H+ (R08959, EC 1.1.1.149)
* 5alpha-Pregnan-20alpha-ol-3-one + NADPH + H+ <=> 5alpha-Pregnane-3alpha,20alpha-diol + NADP+ (R08960, EC 1.1.1.213)
* Androstan-3alpha,17beta-diol + NADP+ <=> Dihydrotestosterone + NADPH + H+ (R08963, EC 1.1.1.357, 1.1.1.50)
* 11beta,17beta-Dihydroxy-4-androsten-3-one + NADP+ <=> 11beta-Hydroxyandrost-4-ene-3,17-dione + NADPH + H+ (R08980, EC 1.1.1.62)
* Psoralen + NADPH + Oxygen + H+ <=> Bergaptol + NADP+ + H2O (R08998, EC 1.14.13.-)
* Psoralen + NADPH + Oxygen + H+ <=> Xanthotoxol + NADP+ + H2O (R08999, EC 1.14.14.-)
* Primary fluorescent chlorophyll catabolite + 2 Oxidized ferredoxin <=> Red chlorophyll catabolite + 2 Reduced ferredoxin + 2 H+ (R09032, EC 1.3.7.12)
* Chlorophyllide + 2 H+ <=> Pheophorbide a + Magnesium cation (R09033, EC 4.99.1.10)
* Chlorophyllide + 2 Reduced ferredoxin + ATP + H2O + 2 H+ <=> 3-Vinylbacteriochlorophyllide a + 2 Oxidized ferredoxin + ADP + Orthophosphate (R09053, EC 1.3.7.15)
* 3-Hydroxyethylbacteriochlorophyllide a + NAD+ <=> Bacteriochlorophyllide a + NADH + H+ (R09055, EC 1.1.1.396)
* 3-Hydroxyethylchlorophyllide a + 2 Reduced ferredoxin + ATP + H2O + 2 H+ <=> 3-Hydroxyethylbacteriochlorophyllide a + 2 Oxidized ferredoxin + ADP + Orthophosphate (R09060, EC 1.3.7.15)
* 7(1)-Hydroxychlorophyll a + NAD+ <=> Chlorophyll b + NADH + H+ (R09069, EC 1.1.1.294)
* 7(1)-Hydroxychlorophyll a + NADP+ <=> Chlorophyll b + NADPH + H+ (R09070, EC 1.1.1.294)
* 7(1)-Hydroxychlorophyll a + 2 Reduced ferredoxin + 2 H+ <=> Chlorophyll a + 2 Oxidized ferredoxin + H2O (R09071, EC 1.17.7.2)
* Diacetyl + NADH + H+ <=> (S)-Acetoin + NAD+ (R09078, EC 1.1.1.304)
* Putrescine + L-Aspartate 4-semialdehyde + NADPH + H+ <=> Carboxyspermidine + H2O + NADP+ (R09079, EC 1.5.1.43)
* 1,3-Diaminopropane + L-Aspartate 4-semialdehyde + NADPH + H+ <=> Carboxynorspermidine + H2O + NADP+ (R09080, EC 1.5.1.43)
* Propanal + NAD+ + CoA <=> Propanoyl-CoA + NADH + H+ (R09097, EC 1.2.1.87)
* Ethanol + 2 Ferricytochrome cL <=> Acetaldehyde + 2 Ferrocytochrome cL + 2 H+ (R09127, EC 1.1.2.7)
* 2-Chloroethanol + 2 Ferricytochrome cL <=> Chloroacetaldehyde + 2 Ferrocytochrome cL + 2 H+ (R09128, EC 1.1.2.7)
* S-(Hydroxymethyl)mycothiol + NAD+ <=> S-Formylmycothiol + NADH + H+ (R09129, EC 1.1.1.306)
* 1,2,3,4-Tetrachlorobenzene + Oxygen + NADH + H+ <=> cis-Chlorobenzene dihydrodiol + NAD+ (R09130, EC 1.14.12.-)
* 1,2,3,4-Tetrachlorobenzene + Oxygen + NADPH + H+ <=> cis-Chlorobenzene dihydrodiol + NADP+ (R09131, EC 1.14.12.-)
* cis-Chlorobenzene dihydrodiol + NAD+ <=> Tetrachlorocatechol + NADH + H+ (R09132, EC 1.3.1.-)
* cis-Chlorobenzene dihydrodiol + NADP+ <=> Tetrachlorocatechol + NADPH + H+ (R09133, EC 1.3.1.-)
* 2,3,5-Trichloromaleylacetate + 2 NADH + 2 H+ <=> 2,4-Dichloro-3-oxoadipate + 2 NAD+ + Hydrochloric acid (R09137, EC 1.3.1.32)
* 2,3,5-Trichloromaleylacetate + 2 NADPH + 2 H+ <=> 2,4-Dichloro-3-oxoadipate + 2 NADP+ + Hydrochloric acid (R09138, EC 1.3.1.32)
* Trichloroethene + NADH + H+ + Oxygen <=> TCE epoxide + NAD+ + H2O (R09141, EC 1.14.13.25, 1.14.13.-)
* 1,1,1-Trichloroethane + NADH + H+ + Oxygen <=> Trichloroethanol + NAD+ + H2O (R09148, EC 1.14.13.25)
* Trichloroethene + Oxygen + H2O + NADH + H+ <=> Glyoxylate + 3 Hydrochloric acid + NAD+ (R09151, EC 1.14.12.11)
* Trichloroethene + Oxygen + 2 H2O + NADH + H+ <=> 2 Formate + 3 Hydrochloric acid + NAD+ (R09152, EC 1.14.12.11)
* Benzo[a]pyrene + Oxygen + NADH + H+ <=> Benzo[a]pyrene-cis-9,10-dihydrodiol + NAD+ (R09159, EC 1.14.12.12)
* Benzo[a]pyrene + Oxygen + NADH + H+ <=> Benzo[a]pyrene-cis-7,8-dihydrodiol + NAD+ (R09160, EC 1.14.12.-)
* cis-4,5-Dihydroxy-4,5-dihydropyrene + NAD+ <=> 4,5-Dihydroxypyrene + NADH + H+ (R09162, EC 1.3.1.29)
* Phenanthrene-4-carboxylate + Oxygen + NADH + H+ <=> cis-3,4-Phenanthrenedihydrodiol-4-carboxylate + NAD+ (R09165, EC 1.14.12.-)
* Benzo[a]pyrene-cis-9,10-dihydrodiol + NAD+ <=> 9,10-Dihydroxybenzo[a]pyrene + NADH + H+ (R09183, EC 1.3.1.29)
* 6-Methylpretetramide + 2 NADPH + 2 H+ + 2 Oxygen <=> 4-Keto-anhydrotetracycline + 2 NADP+ + 2 H2O (R09190, EC 1.14.13.232, 1.14.13.233)
* 5a,11a-Dehydrotetracycline + NADPH + H+ + Oxygen <=> 5a,11a-Dehydrooxytetracycline + NADP+ + H2O (R09198, EC 1.14.13.234)
* 2,4-Dichlorotoluene + NADH + Oxygen + H+ <=> 4,6-Dichloro-3-methyl-cis-1,2-dihydroxycyclohexa-3,5-diene + NAD+ (R09201, EC 1.14.12.-)
* Benzo[a]pyrene + Oxygen + NADH + H+ <=> Benzo[a]pyrene-cis-4,5-dihydrodiol + NAD+ (R09204, EC 1.14.12.-)
* Benzo[a]pyrene + NADH + H+ + Oxygen <=> Benzo[a]pyrene-cis-11,12-dihydrodiol + NAD+ (R09209, EC 1.14.12.-)
* 4,6-Dichloro-3-methyl-cis-1,2-dihydroxycyclohexa-3,5-diene + NAD+ <=> 4,6-Dichloro-3-methylcatechol + NADH + H+ (R09213, EC 1.3.1.-)
* Pyrene-4,5-dione + NADH + H+ <=> 4,5-Dihydroxypyrene + NAD+ (R09219, EC 1.6.5.-)
* 2-Chloro-5-methylmaleylacetate + NADH + H+ <=> 5-Methylmaleylacetate + NAD+ + Hydrochloric acid (R09223, EC 1.3.1.32)
* 5-Methylmaleylacetate + NADH + H+ <=> 2-Methyl-3-oxoadipate + NAD+ (R09224, EC 1.3.1.32)
* Phthalate + Oxygen + NADH + H+ <=> Phthalate 3,4-cis-dihydrodiol + NAD+ (R09227, EC 1.14.12.-)
* Phthalate 3,4-cis-dihydrodiol + NAD+ <=> 3,4-Dihydroxyphthalate + NADH + H+ (R09228, EC 1.3.1.-)
* 2-Amino-4-nitrotoluene + 3 NADH + 3 H+ <=> 2,4-Diaminotoluene + 3 NAD+ + 2 H2O (R09230, EC 1.7.1.-)
* 2,4-Dinitrotoluene + 3 NADH + 3 H+ <=> 2-Amino-4-nitrotoluene + 3 NAD+ + 2 H2O (R09231, EC 1.7.1.-)
* 2,4-Dinitrotoluene + 3 NADH + 3 H+ <=> 4-Amino-2-nitrotoluene + 3 NAD+ + 2 H2O (R09232, EC 1.7.1.-)
* 2,4-Dinitrotoluene + NADH + Oxygen + H+ <=> 4-Methyl-5-nitrocatechol + NAD+ + Nitrite (R09233, EC 1.14.12.24)
* 4-Methyl-5-nitrocatechol + NADPH + Oxygen + H+ <=> 2-Hydroxy-5-methylquinone + NADP+ + Nitrite + H2O (R09234, EC 1.14.13.210)
* 4-Amino-2-nitrotoluene + 3 NADH + 3 H+ <=> 2,4-Diaminotoluene + 3 NAD+ + 2 H2O (R09235, EC 1.7.1.-)
* 2-Hydroxy-5-methylquinone + NADH + H+ <=> 2,4,5-Trihydroxytoluene + NAD+ (R09236, EC 1.1.1.-)
* 2-Amino-4-nitrotoluene + 3 NADPH + 3 H+ <=> 2,4-Diaminotoluene + 3 NADP+ + 2 H2O (R09240, EC 1.7.1.-)
* 2,4-Dinitrotoluene + 3 NADPH + 3 H+ <=> 2-Amino-4-nitrotoluene + 3 NADP+ + 2 H2O (R09241, EC 1.7.1.-)
* 2,4-Dinitrotoluene + 3 NADPH + 3 H+ <=> 4-Amino-2-nitrotoluene + 3 NADP+ + 2 H2O (R09242, EC 1.7.1.-)
* 4-Amino-2-nitrotoluene + 3 NADPH + 3 H+ <=> 2,4-Diaminotoluene + 3 NADP+ + 2 H2O (R09243, EC 1.7.1.-)
* 7,9,12-Octaketide intermediate 1 + NADPH + H+ <=> 7,9,12-Octaketide intermediate 2 + NADP+ (R09262, EC 1.1.1.-)
* 7,9,12-Decaketide intermediate 1 + NADPH + H+ <=> 7,9,12-Decaketide intermediate 2 + NADP+ (R09263, EC 1.1.1.-)
* 7,9,12-Decaketide intermediate 4 + NADPH + H+ <=> 7,9,12-Decaketide intermediate 5 + NADP+ (R09264, EC 1.1.1.-)
* 5,5'-Dehydrodivanillate + Oxygen + NADPH + H+ <=> 2,2',3-Trihydroxy-3'-methoxy-5,5'-dicarboxybiphenyl + NADP+ + H2O + Formaldehyde (R09275)
* Succinyl-CoA + NADPH + H+ <=> Succinate semialdehyde + NADP+ + CoA (R09280, EC 1.2.1.76)
* 4-Hydroxybutanoic acid + NADP+ <=> Succinate semialdehyde + H+ + NADPH (R09281, EC 1.1.1.-)
* 3-Nitrophenol + 2 NADH + 2 H+ <=> 3-Hydroxyaminophenol + 2 NAD+ + H2O (R09288, EC 1.7.1.-)
* 3-Hydroxypropanoate + NADP+ <=> 3-Oxopropanoate + NADPH + H+ (R09289, EC 1.1.1.298, 1.1.1.-)
* (2S)-Ethylmalonyl-CoA + NADP+ <=> Crotonoyl-CoA + CO2 + NADPH + H+ (R09291, EC 1.3.1.85)
* Octaketide bicyclic intermediate + NADPH + H+ <=> (S)-Chiral alcohol + NADP+ (R09306, EC 1.1.1.-)
* Octaketide bicyclic intermediate + NADPH + H+ <=> (R)-Chiral alcohol + NADP+ (R09309, EC 1.1.1.-)
* Dihydrokalafungin + NADH + H+ <=> Dihydrokalafungin dihydroquinone form + NAD+ (R09312)
* Nogalaviketone + NADPH + H+ <=> Nogalavinone + NADP+ (R09329, EC 1.1.1.-)
* Methylmercury + H+ <=> Methane + Mercury(2+) (R09339, EC 4.99.1.2)
* Premithramycin B + NADPH + H+ + Oxygen <=> Mithramycin DK + NADP+ + CO2 (R09353, EC 1.14.13.-)
* Selenite + 4 Glutathione + 2 H+ <=> Selenodiglutathione + Glutathione disulfide + 3 H2O (R09367)
* 2 NADPH + 2 H+ + Methylselenic acid <=> 2 NADP+ + 2 H2O + Methaneselenol (R09372, EC 1.8.1.9)
* 2,5-Diamino-6-(5-phospho-D-ribosylamino)pyrimidin-4(3H)-one + NADH + H+ <=> 2,5-Diamino-6-(5-phospho-D-ribitylamino)pyrimidin-4(3H)-one + NAD+ (R09375, EC 1.1.1.302)
* 2,5-Diamino-6-(5-phospho-D-ribosylamino)pyrimidin-4(3H)-one + NADPH + H+ <=> 2,5-Diamino-6-(5-phospho-D-ribitylamino)pyrimidin-4(3H)-one + NADP+ (R09376, EC 1.1.1.302)
* (S)-Limonene + NADH + H+ + Oxygen <=> (4S)-Limonene-1,2-epoxide + NAD+ + H2O (R09385, EC 1.14.13.107)
* (1R,2R,4S)-Limonene-1,2-diol + NAD+ <=> (1R,4S)-1-Hydroxy-2-oxolimonene + NADH + H+ (R09388, EC 1.1.1.297)
* (S)-Limonene + NADPH + Oxygen + H+ <=> (4S)-Limonene-1,2-epoxide + NADP+ + H2O (R09389, EC 1.14.13.107)
* (1R,4S)-1-Hydroxy-2-oxolimonene + NADPH + Oxygen + H+ <=> (4S)-7-Hydroxy-4-isopropenyl-7-methyl-2-oxo-oxepanone + NADP+ + H2O (R09390, EC 1.14.13.105)
* (R)-Limonene + NADPH + Oxygen + H+ <=> Limonene-1,2-epoxide + NADP+ + H2O (R09393, EC 1.14.13.107)
* Aflatoxin B1 + Oxygen + NADPH + H+ <=> Aflatoxin Q1 + H2O + NADP+ (R09404, EC 1.14.14.1, 1.14.14.-)
* Aflatoxin B1 + Oxygen + NADPH + H+ <=> Aflatoxin M1 + H2O + NADP+ (R09405, EC 1.14.14.1)
* Aflatoxin M1 + Oxygen + NADPH + H+ <=> Aflatoxin-M1-8,9-epoxide + H2O + NADP+ (R09406, EC 1.14.14.1)
* Aflatoxin B1 + Oxygen + NADPH + H+ <=> Aflatoxin B1-endo-8,9-epoxide + H2O + NADP+ (R09407, EC 1.14.14.1)
* Aflatoxin B1 + Oxygen + NADPH + H+ <=> Aflatoxin B1-exo-8,9-epoxide + H2O + NADP+ (R09408, EC 1.14.14.1, 1.14.14.-)
* 7,12-Dimethylbenz[a]anthracene + Oxygen + NADPH + H+ <=> 1a,11b-Dihydro-4,9-dimethylbenz[a]anthra[3,4-b]oxirene + H2O + NADP+ (R09416, EC 1.14.14.1)
* trans-3,4-Dihydro-3,4-dihydroxy-7,12-dimethylbenz[a]anthracene + Oxygen + NADPH + H+ <=> (1aalpha,2beta,3alpha,11calpha)-1a,2,3,11c-Tetrahydro-6,11-dimethylbenzo[6,7]phenanthro[3,4-b]oxirene-2,3-diol + H2O + NADP+ (R09418, EC 1.14.14.1)
* 4-(N-Nitrosomethylamino)-1-(3-pyridyl)-1-butanone + NADPH + H+ <=> 4-(Methylnitrosamino)-1-(3-pyridyl)-1-butanol + NADP+ (R09420, EC 1.1.1.146, 1.1.1.184)
* 4-(N-Nitrosomethylamino)-1-(3-pyridyl)-1-butanone + Oxygen + NADPH + H+ <=> 4-[(Hydroxymethyl)nitrosoamino]-1-(3-pyridinyl)-1-butanone + H2O + NADP+ (R09421, EC 1.14.14.1, 1.14.14.-)
* 4-(N-Nitrosomethylamino)-1-(3-pyridyl)-1-butanone + Oxygen + NADPH + H+ <=> 4-Hydroxy-4-(methylnitrosoamino)-1-(3-pyridinyl)-1-butanone + H2O + NADP+ (R09423, EC 1.14.14.1, 1.14.14.-)
